MNXR170123: reaction in the MetaNetX namespace

Reaction: H(+) (MNXM1) + prostaglandin E2 (MNXM661) + sn-glycero-3-phosphoethanolamine (MNXM734941) = 2-(prostaglandin E2)-sn-glycero-3-phosphoethanolamine (MNXM745320) + H2O (WATER)
Mass and charge balanced.
Compounds:
- H(+) (MNXM1; mnx:PROTON), H, charge 1, SMILES [H+]
- prostaglandin E2 (MNXM661; chebi:606564), C20H31O5, charge -1, SMILES CCCCC[C@H](O)/C=C/[C@H]1[C@H](O)CC(=O)[C@@H]1C/C=C\CCCC(=O)[O-]
- sn-glycero-3-phosphoethanolamine (MNXM734941; chebi:143890), C5H14NO6P, charge 0, SMILES [NH3+]CCOP(=O)([O-])OC[C@H](O)CO
- 2-(prostaglandin E2)-sn-glycero-3-phosphoethanolamine (MNXM745320; chebi:137581), C25H44NO10P, charge 0, SMILES CCCCC[C@H](O)/C=C/[C@H]1[C@H](O)CC(=O)[C@@H]1C/C=C\CCCC(=O)O[C@H](CO)COP(=O)([O-])OCC[NH3+]
- H2O (WATER; mnx:WATER), H2O, charge 0, SMILES [H]O[H]

The same reaction in each source database:
- Rhea 53704: 2-(prostaglandin E2)-sn-glycero-3-phosphoethanolamine + H2O = sn-glycero-3-phosphoethanolamine + prostaglandin E2 + H(+)
